MNXR113176: GTP:D-glycero-alpha-D-manno-heptose 1-phosphate guanylyltransferase

Reaction: GTP + H(+) + D-glycero-alpha-D-manno-heptose 1-phosphate = diphosphate + GDP-D-glycero-alpha-D-manno-heptose
Mass and charge balanced.
Compounds:
- GTP (MNXM1103553; chebi:37565), C10H12N5O14P3, charge -4, SMILES NC1=NC2=C(N=CN2[C@@H]2O[C@H](COP(=O)([O-])OP(=O)([O-])OP(=O)([O-])[O-])[C@@H](O)[C@H]2O)C(=O)N1
- H(+) (MNXM1; mnx:PROTON), H, charge 1, SMILES [H+]
- D-glycero-alpha-D-manno-heptose 1-phosphate (MNXM2657; chebi:61574), C7H13O10P, charge -2, SMILES O=P([O-])([O-])O[C@H]1O[C@H]([C@H](O)CO)[C@@H](O)[C@H](O)[C@@H]1O
- diphosphate (MNXM11; chebi:33019), HO7P2, charge -3, SMILES [H]OP(=O)([O-])OP(=O)([O-])[O-]
- GDP-D-glycero-alpha-D-manno-heptose (MNXM5166; chebi:59971), C17H25N5O17P2, charge -2, SMILES NC1=NC2=C(N=CN2[C@@H]2O[C@H](COP(=O)([O-])OP(=O)([O-])O[C@H]3O[C@H]([C@H](O)CO)[C@@H](O)[C@H](O)[C@@H]3O)[C@@H](O)[C@H]2O)C(=O)N1
EC numbers: 2.7.7.71 (D-glycero-alpha-D-manno-heptose 1-phosphate guanylyltransferase)

The same reaction in each source database:
- KEGG R09772 (GTP:D-glycero-alpha-D-manno-heptose 1-phosphate guanylyltransferase): D-glycero-alpha-D-manno-Heptose 1-phosphate + GTP <=> GDP-D-glycero-alpha-D-manno-heptose + Diphosphate
- MetaCyc RXN-11363: H+ + D-glycero-alpha-D-manno-heptose 1-phosphate + GTP => GDP-D-glycero-alpha-D-manno-heptose + diphosphate
- Rhea 27461: D-glycero-alpha-D-manno-heptose 1-phosphate + GTP + H(+) = GDP-D-glycero-alpha-D-manno-heptose + diphosphate
- ModelSEED rxn16614 (GTP:D-glycero-alpha-D-manno-heptose 1-phosphate guanylyltransferase; D-glycero-alpha-D-manno-heptose 1-phosphate guanylyltransferase; R09772; gmhD (gene name); hddC (gene name)): GTP + D-glycero-alpha-D-manno-Heptose 1-phosphate = PPi + GDP-D-glycero-alpha-D-manno-heptose
